SBML model, repository matthiaskoenig/sbmlutils: afterdischarge-Prescott.ode

XPP model
This model was converted from XPP ode format to SBML using sbmlutils-0.1.5a6.
# modified Steve Prescott, Aug 29, 2011 # For Coggan et al. (Explaining pathological changes in axonal excitability through dynamical analysis of conductance-based models. J Neural Eng 2011; 8: 065002) # Incorporates Na influx and simple decay. No pumps yet implemented in this code. # Nai dynamically varies and is used to update Ena based on Nernst equation.
# DIFFERENTIAL EQUATIONS
dv/dt = (I1(t)+I2(t)+Idc-gna*minf(V)*(V-Vna)-gk*w*(V-VK)-gl*(V-Vl)-gnap*z*(V-Vna))/cap
dw/dt = phi*(winf(V)-w)/tauw(V)
dz/dt = phi_z*(zinf(V)-z)/tauz(V)
dnai/dt = (-SAvol*(gna*minf(v)*(V-Vna)+gnap*z*(V-Vna)))/F-(nai-17.5)/tau_na # if you don't want Nai to vary, comment out above line and define Nai as a fixed parameter, # Either that, or just define Vna as a parameter rather than using the Nernst equation to calculate it (see ### below)
param tau_na=100
# PARAMETERS AND FUNCTIONS
minf(v)=.5*(1+tanh((v-v1)/v2)) winf(v)=.5*(1+tanh((v-v3)/v4)) zinf(v)=.5*(1+tanh((v-v5)/v6)) tauw(v)=1/cosh((v-v3)/(2*v4)) tauz(v)=1/cosh((v-v5)/(2*v6))
# v5 and v6 correspond to beta_z and gamma_z - checked, these parameters match PNAS paper
Vna=25*ln(nao/nai) ### see note above.
# param Vna=50 param vk=-100,vl=-70 param gk=20,gl=2,gna=30 param v1=-1.2,v2=18,v3=-10,v4=10 param gnap=0.8 param v5=-45,v6=10 param F=96485 param phi=.15,phi_z=0.05,cap=2 param nao=138
#nao and nai(0) adjusted to set Vna(0)=50mV, differences from 150 & 15 (resp) divided between them
param r=.005 # param h=.01
# !vol=(4/3)*pi*(r^3) # !SA=4*pi*(r^2) !SAvol=2/r # SA:vol ratio for cylinder without ends # note because of units, set r to 0.005 to get radius of 0.5 microns. The decimal place is not wrong.
# spherical soma r=7.5 um, cylindrical node r=.5 um, h=1 um # for a cylinder: vol=pi*h*(r^2), SA=2*pi*r*(r+h), SA/vol=(2/r)+(2/h)
aux vna_=vna aux vk_=vk aux gna_=gna*minf(V)
# INITIAL CONDITIONS z(0)=0 nai(0)=18.67 V(0)=0 w(0)=0.000025
#STIMULUS PARAMETERS
# stimulus, set I_stims to 0 if you want to use noisy stim, slope to control ramp param idc=0 I1(t)=heav(t>=t_start)*I_stim1 # Control stimulus offset or two-stage step, slope to control ramp I2(t)=heav(t>(t_start+t_run))*I_stim1*(-1) param I_stim1=50,t_start=300,t_run=0
# ALWAYS USE EULER when using noise, but no noise processes are implemented here @ total=150,dt=.05,xlo=-100,xhi=60,ylo=-.125,yhi=.6,xp=v,yp=w @ meth=euler @ MAXSTOR=1000000,bounds=10000
done
This file has been produced by sbmlutils.
Copyright © 2017 Matthias Koenig
Redistribution and use of any part of this model, with or without modification, are permitted provided that the following conditions are met:
Redistributions of this SBML file must retain the above copyright notice, this list of conditions and the following disclaimer.
Redistributions in a different form must reproduce the above copyright notice, this list of conditions and the following disclaimer in the documentation and/or other materials provided with the distribution.


Rules and equations
- d(v)/dt = (I1(t, I_stim1, t_start) + I2(t, I_stim1, t_run, t_start) + Idc - gna * minf(V, v1, v2) * (V - Vna) - gk * w * (V - VK) - gl * (V - Vl) - gnap * z * (V - Vna)) / cap
- d(w)/dt = phi * (winf(V, v3, v4) - w) / tauw(V, v3, v4)
- d(z)/dt = phi_z * (zinf(V, v5, v6) - z) / tauz(V, v5, v6)
- d(nai)/dt = (-SAvol) * (gna * minf(v, v1, v2) * (V - Vna) + gnap * z * (V - Vna)) / F - (nai - 17.5) / tau_na
- Vna = 25 * ln(nao / nai)
- (variable not named in the file) = 2 / r
- vna_ = vna
- vk_ = vk
- gna_ = gna * minf(V, v1, v2)
- t = time

Functions
- max(x, y) = {x if x > y; otherwise y}
- min(x, y) = {x if x < y; otherwise y}
- heav(x) = {0 if x < 0; 0.5 if x = 0; 1 if x > 0}
- mod(x, y) = {x - y * ceiling(x / y) if x < 0 xor y < 0; otherwise x - y * floor(x / y)}
- minf(v, v1, v2) = 0.5 * (1 + tanh((v - v1) / v2))
- winf(v, v3, v4) = 0.5 * (1 + tanh((v - v3) / v4))
- zinf(v, v5, v6) = 0.5 * (1 + tanh((v - v5) / v6))
- tauw(v, v3, v4) = 1 / cosh((v - v3) / (2 * v4))
- tauz(v, v5, v6) = 1 / cosh((v - v5) / (2 * v6))
- I1(t, I_stim1, t_start) = heav(t >= t_start) * I_stim1
- I2(t, I_stim1, t_run, t_start) = heav(t > t_start + t_run) * I_stim1 * (-1)

Parameters
tau_na = 100; vk = -100; vl = -70; gk = 20; gl = 2; gna = 30; v1 = -1.2; v2 = 18; v3 = -10; v4 = 10; gnap = 0.8; v5 = -45
v6 = 10; F = 96485; phi = 0.15; phi_z = 0.05; cap = 2; nao = 138; r = 0.005; z = 0; nai = 18.67; V = 0; w = 2.5e-05; idc = 0
I_stim1 = 50; t_start = 300; t_run = 0; v = 0